11-oxoeicosatetraenoic acid
organism not stated, Comparative Toxicogenomics Database, MeSH C571448

Interactions in context:
- HPGD protein results in increased abundance of 11-oxoeicosatetraenoic acid (PMID 25586183)
- HPGD protein results in increased abundance of 11-oxoeicosatetraenoic acid analog (PMID 25586183)
- [HPGD protein results in increased metabolism of 11-hydroxy-5,8,12,14-eicosatetraenoic acid] which results in increased chemical synthesis of 11-oxoeicosatetraenoic acid (PMID 21916491)
